# glioma pathogenesis-related protein 2
KEGG ortholog K24835
Symbol: GLIPR2

Genes in model organisms
  Homo sapiens (human): GLIPR2
  Drosophila melanogaster (fruit fly): CG16995, CG31482
  Rattus norvegicus (rat): Glipr2
